Proteasomal Pup-dependent pathway: steps and enzymes across species

Class: Protein degradation. Curated in 79 organisms.

Members:
- Pup--protein ligase (EC 6.3.1.19), 76 proteins: ATP + [prokaryotic ubiquitin-like protein]-L-glutamate + [protein]-L-lysine = ADP + phosphate + N(6)-([prokaryotic ubiquitin-like protein]-gamma-L-glutamyl)-[protein]-L-lysine.
- Proteasome-associated ATPase, 58 proteins
- Proteasome subunit alpha, 57 proteins
- Prokaryotic ubiquitin-like protein Pup, 56 proteins
- Proteasome subunit beta (EC 3.4.25.1), 55 proteins: Cleavage of peptide bonds with very broad specificity.
- Pup deamidase/depupylase (EC 3.4.-.-, 3.5.1.119), 4 proteins: [prokaryotic ubiquitin-like protein]-C-terminal-L-glutamine + H2O = [prokaryotic ubiquitin-like protein]-C-terminal-L-glutamate + NH4(+)
- Proteasome subunit beta 1 (EC 3.4.25.1), 4 proteins: Cleavage of peptide bonds with very broad specificity.
- Proteasome subunit beta 2 (EC 3.4.25.1), 4 proteins: Cleavage of peptide bonds with very broad specificity.
- Prokaryotic ubiquitin-like protein Pup 1, 2 proteins
- Prokaryotic ubiquitin-like protein Pup 2, 2 proteins
- Depupylase (EC 3.4.-.-), 1 protein
- Pup--protein ligase 1 (EC 6.3.1.19), 1 protein: ATP + [prokaryotic ubiquitin-like protein]-L-glutamate + [protein]-L-lysine = ADP + phosphate + N(6)-([prokaryotic ubiquitin-like protein]-gamma-L-glutamyl)-[protein]-L-lysine.
- Pup--protein ligase 2 (EC 6.3.1.19), 1 protein: ATP + [prokaryotic ubiquitin-like protein]-L-glutamate + [protein]-L-lysine = ADP + phosphate + N(6)-([prokaryotic ubiquitin-like protein]-gamma-L-glutamyl)-[protein]-L-lysine.
- Proteasome subunit alpha 1, 1 protein
- Proteasome subunit alpha 2, 1 protein
